Organism: Schizosaccharomyces pombe
Source: Gene Ontology annotations (PomBase)

Targets (2):
- tif51 (SPAC26H5.10c), translation elongation factor eIF5A: target of deoxyhypusine monooxygenase activity, orthology
- tif512 (SPBC336.10c), translation elongation and termination factor eIF5A: target of deoxyhypusine monooxygenase activity, orthology

Protein: mmd1
Regulator gene: SPAC30C2.02, deoxyhypusine hydroxylase
